hexabromodiphenyl ether 154
Rattus norvegicus, Comparative Toxicogenomics Database, MeSH C533761

Interactions in context:
- hexabromodiphenyl ether 154 inhibits the reaction [Tetrachlorodibenzodioxin results in increased activity of AHR protein] (PMID 16601081)
- hexabromodiphenyl ether 154 inhibits the reaction [Metribolone binds to AR protein] (PMID 16005038)
- hexabromodiphenyl ether 154 inhibits the reaction [Tetrachlorodibenzodioxin results in increased activity of CYP1A1 protein] (PMID 16601081)

Effects on cell and tissue processes:
- [[tribromodiphenyl ether 28 co-treated with 2,2',4,4'-tetrabromodiphenyl ether co-treated with 2,2',4,4',5-brominated diphenyl ether co-treated with pentabrominated diphenyl ether 100 co-treated with hexabrominated diphenyl ether 153 co-treated with hexabromodiphenyl ether 154 co-treated with decabromobiphenyl ether] affects regulation of thyroid hormone generation] which results in decreased abundance of Thyroxine, in Placenta (PMID 39626304)
- [[tribromodiphenyl ether 28 co-treated with 2,2',4,4'-tetrabromodiphenyl ether co-treated with 2,2',4,4',5-brominated diphenyl ether co-treated with pentabrominated diphenyl ether 100 co-treated with hexabrominated diphenyl ether 153 co-treated with hexabromodiphenyl ether 154 co-treated with decabromobiphenyl ether] affects regulation of thyroid hormone generation] which results in decreased abundance of Triiodothyronine, in Placenta (PMID 39626304)
